Kinetic Study of Acetone-Butanol-Ethanol Fermentation in Continuous Culture
Kinetic Study of Acetone-Butanol-Ethanol Fermentation in Continuous Culture. Edward A. Buehler, et al. PLoS One. 2016;11(8):e0158243. PMC4972440, F1

. The metabolic pathway of Clostridium acetobutylicum (adopted from []).
